Pathway figure: Schematic representation of the secretion of miR-122 in exosomes by cancer cells
Paper: The exploits of cancer's greedy sweet-tooth. Miranda Y Fong, et al. Cell Cycle. 2015 Jun 15;14(12):1768-1769. PMC4615071, F1

Caption: Schematic representation of the secretion of miR-122 in exosomes by cancer cells. The export of miR-122 allows cancer cells to increase their glucose uptake by enhancing GLUT1 expression to support cancer cell growth, while simultaneously suppressing glucose uptake in niche cells. Bold arrows represent the favored pathway.
